LPIN3: pathway-derived functional interactions
Reactome functional interaction network. Organism: Homo sapiens.

- LPIN3 is acted on by [expression control] CTCF.